MNXR161181: Phospholipid: diacylglycerol acyltransferase (16:1(9Z)/20:4(5Z,8Z,11Z,14Z)/20:4(5Z,8Z,11Z,14Z))

Reaction: 1,2-Diacyl-sn-glycerol(16:1(9Z)/20:4(5Z,8Z,11Z,14Z)) + Phosphatidylcholine(16:0/20:4(5Z,8Z,11Z,14Z)) = 1-16:0-2-lysophosphatidylcholine + Triacylglycerol (16:1(9Z)/20:4(5Z,8Z,11Z,14Z)/20:4(5Z,8Z,11Z,14Z))
Not balanced or not checked.

The same reaction in each source database:
- BiGG PLDAGAT_HDE_ARA_ARA_PC_2_c (Phospholipid: diacylglycerol acyltransferase (16:1(9Z)/20:4(5Z,8Z,11Z,14Z)/20:4(5Z,8Z,11Z,14Z))): 1-16:0-2-lysophosphatidylcholine + Triacylglycerol (16:1(9Z)/20:4(5Z,8Z,11Z,14Z)/20:4(5Z,8Z,11Z,14Z)) = Phosphatidylcholine(16:0/20:4(5Z,8Z,11Z,14Z)) + 1,2-Diacyl-sn-glycerol(16:1(9Z)/20:4(5Z,8Z,11Z,14Z))
